Causal activity model. Organism: Mus musculus.

1. DNA-binding transcription factor activity, enabled by Foxp1 [author statement supported by traceable reference: PMID 26494785]
   occurs in: corpus striatum [PMID 26494785]
   is causally upstream of innate vocalization behavior [mutant phenotype: PMID 26494785]; step 2 (regulation of action potential) [mutant phenotype: PMID 26494785]
2. regulation of action potential
   occurs in: medium spiny neuron (part of corpus striatum) [PMID 26494785]
3. DNA-binding transcription factor activity, enabled by Foxp1 [author statement supported by traceable reference: PMID 26494785]
   occurs in: hippocampus [PMID 26494785]

Gene products: Foxp1

Model: Foxp1-mouse-brain